PD 136450
organism not stated, Comparative Toxicogenomics Database, MeSH C077645

Interactions in context:
- PD 136450 binds to and results in decreased activity of CCKBR protein (PMID 21116686, 7569754)

Effects on cell and tissue processes:
- PD 136450 inhibits the reaction [B 823-08 results in increased cell population proliferation], in Enterochromaffin-like Cells (PMID 7569754)
